EC 3.4.22.10: streptopain

Reaction catalysed:
- Preferential cleavage with hydrophobic residues at P2, P1 and P1'
Other names: streptococcal cysteine proteinase; streptococcal proteinase; Streptococcus peptidase A
Comments:
- From the bacterium, group A Streptococcus.
- Formed from the proenzyme by limited proteolysis.
- Belongs to peptidase family C10.
- Formerly EC 3.4.4.18.
Class: Hydrolases (EC 3.-.-.-) > Acting on peptide bonds (peptidases) (EC 3.4.-.-) > Cysteine endopeptidases (EC 3.4.22.-)

Swiss-Prot proteins (7 in 7 organisms):
- Streptococcus pyogenes: speB (P0C0J0)
- Streptococcus pyogenes serotype M1: speB (P0C0J1)
- Streptococcus pyogenes serotype M18 (strain MGAS8232): speB (P68885)
- Streptococcus pyogenes serotype M28 (strain MGAS6180): speB (Q48R29)
- Streptococcus pyogenes serotype M3 (strain ATCC BAA-595 / MGAS315): speB (P0DD38)
- Streptococcus pyogenes serotype M3 (strain SSI-1): speB (P0DD39)
- Streptococcus pyogenes serotype M6 (strain ATCC BAA-946 / MGAS10394): speB (Q5X9P3)
